Organism: Bacillus cereus (strain AH187)

Sub-pathway: (S)-dihydroorotate from bicarbonate
Step 1 of 3: Carbamoyl phosphate synthase large chain, gene carB (BCAH187_A3935), UniProt B7HLM0, EC 6.3.4.16, 6.3.5.5
  hydrogencarbonate + L-glutamine + 2 ATP + H2O = carbamoyl phosphate + L-glutamate + 2 ADP + phosphate + 2 H(+) [RHEA:18633]
  hydrogencarbonate + NH4(+) + 2 ATP = carbamoyl phosphate + 2 ADP + phosphate + 2 H(+) [RHEA:18029]
  Cofactors: Mg(2+), Mn(2+)
  Function: Large subunit of the glutamine-dependent carbamoyl phosphate synthetase (CPSase). CPSase catalyzes the formation of carbamoyl phosphate from the ammonia moiety of glutamine, carbonate, and phosphate donated by ATP, constituting the first step of 2 biosynthetic pathways, one leading to arginine and/or urea and the other to pyrimidine nucleotides. The large subunit (synthetase) binds the substrates ammonia (free or transferred from glutamine from the small subunit), hydrogencarbonate and ATP and carries out an ATP-coupled ligase reaction, activating hydrogencarbonate by forming carboxy phosphate which reacts with ammonia to form carbamoyl phosphate.
  Evidence for the pathway: by sequence model
Step 2 of 3: Aspartate carbamoyltransferase catalytic subunit, gene pyrB (BCAH187_A3938), UniProt B7HLM3, EC 2.1.3.2
  carbamoyl phosphate + L-aspartate = N-carbamoyl-L-aspartate + phosphate + H(+) [RHEA:20013]
  Function: Catalyzes the condensation of carbamoyl phosphate and aspartate to form carbamoyl aspartate and inorganic phosphate, the committed step in the de novo pyrimidine nucleotide biosynthesis pathway.
  Evidence for the pathway: by sequence model
Step 3 of 3: Dihydroorotase, gene pyrC (BCAH187_A3937), UniProt B7HLM2, EC 3.5.2.3
  (S)-dihydroorotate + H2O = N-carbamoyl-L-aspartate + H(+) [RHEA:24296]
  Cofactors: Zn(2+)
  Function: Catalyzes the reversible cyclization of carbamoyl aspartate to dihydroorotate.
  Evidence for the pathway: by sequence model

Sub-pathway: orotate from (S)-dihydroorotate (NAD(+) route)
Step 1 of 1: Dihydroorotate dehydrogenase B (NAD(+)), catalytic subunit, gene pyrD (BCAH187_A3933), UniProt B7HLL8, EC 1.3.1.14
  (S)-dihydroorotate + NAD(+) = orotate + NADH + H(+) [RHEA:13513]
  Cofactors: FMN
  Location: Cytoplasm
Step 1 of 1: Dihydroorotate dehydrogenase B (NAD(+)), electron transfer subunit, gene pyrK (BCAH187_A3934), UniProt B7HLL9
  Cofactors: [2Fe-2S] cluster, FAD
  Function: Responsible for channeling the electrons from the oxidation of dihydroorotate from the FMN redox center in the PyrD type B subunit to the ultimate electron acceptor NAD(+).
  Evidence for the pathway: by sequence model

Sub-pathway: UMP from orotate
Step 2 of 2: Orotidine 5'-phosphate decarboxylase, gene pyrF (BCAH187_A3932), UniProt B7HLL7, EC 4.1.1.23
  orotidine 5'-phosphate + H(+) = UMP + CO2 [RHEA:11596]
  Function: Catalyzes the decarboxylation of orotidine 5'-monophosphate (OMP) to uridine 5'-monophosphate (UMP).
  Evidence for the pathway: by sequence model

Pathway: UMP biosynthesis via de novo pathway (pyrimidine metabolism) in Bacillus cereus (strain AH187).
